Organism: Bradyrhizobium elkanii

Sub-pathway: L-homocysteine from S-adenosyl-L-homocysteine
Step 1 of 1: Adenosylhomocysteinase, gene ahcY, UniProt A0A087WNH6, EC 3.13.2.1
  S-adenosyl-L-homocysteine + H2O = L-homocysteine + adenosine [RHEA:21708]
  Cofactors: NAD(+)
  Location: Cytoplasm
  Evidence for the pathway: by sequence model

Pathway: L-homocysteine biosynthesis (amino-acid biosynthesis) in Bradyrhizobium elkanii.
